Tricarboxylic acid cycle in Parasynechococcus marenigrum (strain WH8102)

Class: Carbohydrate metabolism

Sub-pathway: (S)-malate from fumarate
Step 1 of 1: Fumarate hydratase class II, gene fumC (SYNW0637), UniProt Q7U8I1, EC 4.2.1.2
  (S)-malate = fumarate + H2O [RHEA:12460]
  Location: Cytoplasm
  Function: Involved in the TCA cycle. Catalyzes the stereospecific interconversion of fumarate to L-malate.
  Evidence for the pathway: by sequence model

Sub-pathway: oxaloacetate from (S)-malate (quinone route)
Step 1 of 1: Probable malate:quinone oxidoreductase, gene mqo (SYNW1686), UniProt Q7U5L7, EC 1.1.5.4
  (S)-malate + a quinone = a quinol + oxaloacetate [RHEA:46012]
  Cofactors: FAD
  Evidence for the pathway: by sequence model
